Reactions of a pathway with the enzymes measured for them
1. H2O + Monocarboxylic acid amide <-> NH3 + Carboxylate
2. Monocarboxylic acid amide <-> H2O + Nitrile
3. Formamide <-> H2O + Cyanide
4. H2O + Formamide <-> NH3 + Formate
5. n-Butyraldoxime <-> H2O + n-Butyronitrile
   aliphatic aldoxime dehydratase (EC 4.99.1.5): Pseudomonas chlororaphis oxdA (Q7WSJ4)
   Ammonia-lyases (EC 4.3.1): Rhodococcus globerulus oxd (Q76EV4)
6. NH3 + Acetaldehyde + Cyanide <-> H2O + alpha-Aminopropiononitrile
7. D-Glucose + (R)-Prunasin <-> H2O + (R)-Amygdalin
   beta-glucosidase (EC 3.2.1.21): Arabidopsis thaliana BGLU46 (O80690); Oryza sativa BGLU7 (Q75I93)
8. H2O + (R)-Prunasin <-> D-Glucose + Mandelonitrile
   beta-glucosidase (EC 3.2.1.21): Oryza sativa BGLU7 (Q75I93)
9. L-Cysteine + Cyanide <-> 3-Cyano-L-alanine + Sulfide
   L-3-cyanoalanine synthase (EC 4.4.1.9): Arabidopsis thaliana CYSC1 (Q9S757); Solanum tuberosum PCAS-1 (Q76MX2), PCS-2-1 (Q9FS26), PCS-1 (Q9FS27); Spinacia oleracea CYSK (P32260), Q00834, CYSC (Q43153)
   cofactors: Pyridoxal phosphate
10. L-Cysteine + Cyanide <-> Hydrogen sulfide + 3-Cyano-L-alanine
   cysteine synthase (EC 2.5.1.47): Caenorhabditis elegans cysl-3 (O01592), cysl-2 (O45679), cysl-1 (Q93244)
   L-3-cyanoalanine synthase (EC 4.4.1.9): Spinacia oleracea CYSK (P32260), Q00834, CYSC (Q43153)
   cofactors: Pyridoxal phosphate
11. H+ + L-Tyrosine + NADPH + O2 <-> H2O + NADP+ + N-Hydroxy-L-tyrosine
   tyrosine N-monooxygenase (EC 1.14.14.36): Sorghum bicolor CYP79A1 (Q43135)
12. Aldoxime <-> H2O + Nitrile
13. Aldoxime <-> H2O + Acetonitrile
   aliphatic aldoxime dehydratase (EC 4.99.1.5): Pseudomonas chlororaphis oxdA (Q7WSJ4)
14. CO2 + Aldoxime <-> 2-Oxoacid oxime
15. H2O + Glycine + 5,10-Methylenetetrahydrofolate <-> L-Serine + 5,6,7,8-Tetrahydrofolate
   glycine hydroxymethyltransferase (EC 2.1.2.1): Arabidopsis thaliana SHM4 (O23254), SHM2 (Q94C74), SHM3 (Q94JQ3); Bombyx mori 692975 (Q2F5L3); Escherichia coli glyA (P0A825); Geobacillus stearothermophilus glyA (Q7SIB6); Glycine max; Homo sapiens SHMT1 (P34896), SHMT2 (P34897); Macaca radiata; Oryctolagus cuniculus SHMT1 (P07511); Ovis aries SHMT1 (P35623); Plasmodium falciparum SHMT (Q8I566); Plasmodium vivax A5K8L9; Rattus norvegicus Shmt2 (Q5U3Z7), Shmt1 (Q6TXG7); Trypanosoma cruzi V5BBD6; Vigna radiata
   activators (+): L-Lysine; L-Methionine; NADH; Thiamine monophosphate
   inhibitors (-): 5,10-Methenyltetrahydrofolate; 5-Methyltetrahydrofolate; AMP; ATP; Aminopterin; Cycloserine; Dichloromethotrexate; Folate; Glycine; Methotrexate
   cofactors: Pyridoxal phosphate
16. Glycine <-> Cyanide
17. Glycine + 2 Acceptor <-> CO2 + Cyanide + 2 Reduced acceptor
18. 2 Cyanide + Homocystine <-> Homocysteine + Thiocyanate + alpha-Amino-gamma-cyanobutanoate
19. L-Glutamate + 3-Cyano-L-alanine <-> H2O + gamma-Glutamyl-beta-cyanoalanine
20. UDP + Linamarin <-> UDP-D-glucose + Acetone cyanohydrin
21. UDP + Linamarin <-> UDPglucose + Acetone cyanohydrin
22. Cysteine + Cyanide <-> Hydrogen sulfide + 3-Cyano-L-alanine
23. NH3 + Succinate semialdehyde + Cyanide <-> H2O + gamma-Amino-gamma-cyanobutanoate
24. Pyridine-2-aldoxime <-> H2O + 2-Cyanopyridine
   aliphatic aldoxime dehydratase (EC 4.99.1.5): Pseudomonas chlororaphis oxdA (Q7WSJ4)
25. H+ + NADPH + O2 + L-Amino acid <-> H2O + NADP+ + N-Hydroxy-amino acid
26. Reduced acceptor + Hydrogen + N-Hydroxy-amino acid <-> Acceptor + 2-Oxoacid oxime
27. Nitrile <-> Cyanohydrin
28. 2 H2O + Nitrile <-> NH3 + Carboxylate
29. 2 H2O + alpha-Aminopropiononitrile <-> NH3 + Alanine
30. Mandelonitrile <-> Benzaldehyde + Cyanide
   (R)-mandelonitrile lyase (EC 4.1.2.10): Arabidopsis thaliana HNL (Q9LFT6); Eriobotrya japonica B7VF77; Manihot esculenta HNL (P52705); Prunus ilicifolia subsp. lyonii; Prunus pedunculata; Prunus serotina MDL5 (O82435), MDL4 (O82784)
   (S)-hydroxynitrile lyase (EC 4.1.2.47): Baliospermum montanum bmhnl (D1MX73); Hevea brasiliensis HNL (P52704); Manihot esculenta HNL (P52705)
   hydroxymandelonitrile lyase (EC 4.1.2.11): Nicotiana tabacum SABP2 (Q6RYA0)
   inhibitors (-): FeCl3
   cofactors: FAD
31. 3-Cyano-L-alanine <-> beta-Aminopropionitrile
32. 3-Cyano-L-alanine <-> L-2,4-Diaminobutanoate
33. Glutamate + 3-Cyano-L-alanine <-> H2O + CO2 + gamma-Glutamyl-beta-aminopropiononitrile
34. 2 H2O + 3-Cyano-L-alanine <-> L-Aspartate + NH3
   cyanoalanine nitrilase (EC 3.5.5.4): Lupinus angustifolius NIT4B (Q3LRV4), NIT4A (Q5QGZ8)
35. H+ + NADPH + O2 + N-Hydroxy-L-tyrosine <-> H2O + NADP+ + N,N-Dihydroxy-L-tyrosine
36. UDP-D-glucose + (S)-4-Hydroxymandelonitrile <-> UDP + Dhurrin
37. Acetone cyanohydrin <-> Acetone + Cyanide
   (S)-hydroxynitrile lyase (EC 4.1.2.47): Hevea brasiliensis; Manihot esculenta HNL (P52705)
38. UDPglucose + Cyanohydrin <-> UDP + Cyanoglycoside
39. UDPglucose + (S)-4-Hydroxymandelonitrile <-> UDP + Dhurrin
40. 2 H2O + gamma-Amino-gamma-cyanobutanoate <-> NH3 + Glutamate
41. Cyanohydrin <-> Cyanide + Ketone
42. Cyanohydrin <-> Aldehyde + Cyanide
43. ATP + L-Aspartate + NH3 <-> L-Asparagine + Diphosphate + AMP
44. N,N-Dihydroxy-L-tyrosine <-> H2O + CO2 + (Z)-4-Hydroxyphenylacetaldehyde-oxime
45. H2O + Dhurrin <-> beta-D-Glucose + (S)-4-Hydroxymandelonitrile
   beta-glucosidase (EC 3.2.1.21): Sorghum bicolor Q41290; Zea mays GLU1 (P49235)
   inhibitors (-): DIMBOA glucoside
46. H2O + Cyanoglycoside <-> Glucose + Cyanohydrin
47. H2O + L-Asparagine <-> L-Aspartate + NH3
   asparaginase (EC 3.5.1.1): Arabidopsis thaliana At3g16150 (Q8GXG1); Escherichia coli ansB (P00805); Mycobacterium tuberculosis ansA (P9WPX5); Nostoc sp. all3922 (Q8YQB1); Saccharomyces cerevisiae ASP3-1 (P0CZ17); Solanum lycopersicum LOC101245157 (A0A3Q7H1V9); Synechocystis sp. sll0422 (P74383)
   glutamin-(asparagin-)ase (EC 3.5.1.38): Acinetobacter glutaminasificans ansB (P10172)
   N4-(beta-N-acetylglucosaminyl)-L-asparaginase (EC 3.5.1.26): Elizabethkingia meningoseptica; Homo sapiens AGA (P20933)
   beta-aspartyl-peptidase (EC 3.4.19.5): Arabidopsis thaliana At5g08100 (P50287); Escherichia coli iaaA (P37595); Lupinus luteus Q9ZSD6
   cofactors: K+
48. L-Asparagine <-> H2O + 3-Cyano-L-alanine
   3-cyanoalanine hydratase (EC 4.2.1.65): Lupinus angustifolius NIT4B (Q3LRV4), NIT4A (Q5QGZ8)
49. H+ + NADPH + O2 + (Z)-4-Hydroxyphenylacetaldehyde-oxime <-> 2 H2O + NADP+ + (S)-4-Hydroxymandelonitrile
50. (S)-4-Hydroxymandelonitrile <-> 4-Hydroxybenzaldehyde + Cyanide
51. CO2 + NH3 <-> Cyanide

Pathway: Cyanoamino acid metabolism (SABIO-RK).